More RAS vulnerabilities, downstream
RAS, wanted dead or alive: Advances in targeting RAS-mutant cancers. Clint A Stalnecker, et al. Sci Signal. ;13(624):eaay6013. PMC7393681, F2

Insight into additional aspects of RAS protein and pathway regulation reveal more ways to potentially target RAS. Biancucci et al. showed that endopeptidase RRSP modification of RAS (I) impairs its interaction with downstream kinase RAF. Looking further downstream still, Blake et al. applied a MYC degradation screen to identify the kinase CDK9 as a positive regulator of MYC protein stability (II) and, consequently, cell growth and survival. Some clinically approved therapeutics indicated for targeting RAS activation and signaling in cancer are noted (red).

Candidate Homo sapiens genes, from OCR of the figure and alias matching: MTOR, MYC, CDK9
